Text mining of the figure suggests these Homo sapiens genes: CTNNB1, SMAD2, SMAD3, RUNX2, MSC, SMAD5, SMAD1, PTH
Text mining of the figure suggests these Mus musculus genes: Ctnnb1, Bsp, alp, Smad2, Smad3, Runx2, Msc, Smad5, Smad1, Pth

Caption: Schematic representation of osteoblast (left) and osteoclast (right) differentiation with the involvement of selected important signaling pathways and regulators. Positive effects are depicted by green arrowheads. The blue arrows and font show the production of selected molecules important in the signaling pathway and also for the processes of bone formation and resorption. Osteoblastogenesis is regulated by different signaling pathways (including TGF-β/BMP, WNT), resulting in activation of downstream transcription factors such as Runx2 and leading to the expression of osteoblastogenic markers by osteoblasts, e.g., type I collagen, ALP, OPN, BSP and OCN. The canonical WNT pathway activates downstream signaling cascades, resulting in β-catenin translocation into the nucleus which enhances osteoblastogenic target gene expression. TGF-β and BMPs are secreted growth factors belonging to the TGF-β superfamily, which play an essential role in development, tissue homeostasis and regeneration. Canonical TGF-β signaling mobilizes transcription factors Smad2 and Smad3 to interact with other transcription factors and induces Runx2-mediated gene expression. Similar to TGF-β, canonical BMP signaling also transmits signals through Smad transcription factors. Moreover, BMPs and TGF-β can induce Runx2 through the MAPK signaling pathway. Osteocytes represent a differentiated stage of the osteoblast lineage and they have key regulatory roles in bone and mineral homeostasis. Osteoclasts differentiate from cells of the monocyte/macrophage lineage in response to the osteoclastogenic cytokines M-CSF, RANKL and ITAM. As a result, mononuclear osteoclast precursors finally fuse into mature polykaryons which produce protons and proteolytic enzymes (especially cathepsin K) to dissolve bone minerals and degrade bone matrix proteins. MSC, mesenchymal stem cell; TGF-β, transforming growth factor beta; BMP, bone morphogenetic protein; MAPK, mitogen-activated protein kinase; Runx2, runt-related transcription factor 2; WNT, Wnt glycoproteins; PTH, parathyroid hormone; OPN, osteopontin; BSP, bone sialoprotein; ALP, alkaline phosphatase; OCN, osteocalcin; HSC, hematopoietic stem cell; M-CSF, macrophage-colony stimulating factor; ITAM, immunoreceptor tyrosine-based activation motif; RANK, receptor activator of nuclear factor κΒ; RANKL, receptor activator of nuclear factor κΒ ligand; CATK, cathepsin K.
Paper: The Role of Macronutrients, Micronutrients and Flavonoid Polyphenols in the Prevention and Treatment of Osteoporosis. Monika Martiniakova, et al. Nutrients. 2022 Feb;14(3):523. PMC8839902, F1
Pathway figure: Macronutrients, Micronutrients and Flavonoid Polyphenols in the Prevention and Treatment of Osteoporosis
